Organism: Picosynechococcus sp. (strain ATCC 27264 / PCC 7002 / PR-6) (Agmenellum quadruplicatum)

Sub-pathway: CO(2) and NH(3) from urea (urease route)
Step 1 of 1: Urease subunit gamma, gene ureA (SYNPCC7002_A1319), UniProt B1XLM3, EC 3.5.1.5
  urea + 2 H2O + H(+) = hydrogencarbonate + 2 NH4(+) [RHEA:20557]
  Location: Cytoplasm
  Evidence for the pathway: by sequence model

Pathway: urea degradation (nitrogen metabolism) in Picosynechococcus sp. (strain ATCC 27264 / PCC 7002 / PR-6) (Agmenellum quadruplicatum).
